Central metabolic pathway of Ca
Widespread Bathyarchaeia encode a novel methyltransferase utilizing lignin‐derived aromatics. Tiantian Yu, et al. mLife. 2023 Sep;2(3):105325.1–105325.10. PMC10989822, F3

An overview of the central metabolic pathway of Ca. Baizosediminiarchaeum ligniniphilus. The process of O‐demethylation of guaiacol is accompanied by the fixation of carbon dioxide and the production of acetate. Yellow rectangles of varied shades show different gene transcription levels and blue rectangles of different shades show whether the relevant proteins were detected in the proteomics. Below the pathway is the Gibbs free energy (ΔG) estimated for the overall equation. FPKM, fragments per kilo base of transcript per million fragments mapped.

Possible Homo sapiens genes, matched automatically to the figure's text: MTCO2P12, GPER1, MERTK, FDX1, PMCH, FARP2, PUF60, GATA3, FH, APRT, MFAP1, ATP8A2, DUOXA1
